Pathway figure: Controlling clot formation
Paper: Sepsis: Multiple Abnormalities, Heterogeneous Responses, and Evolving Understanding. Kendra N. Iskander, et al. Physiol Rev. 2013 Jul;93(3):1247-1288. PMC3962548, F4
Possible Homo sapiens genes, matched automatically to the figure's text: TFPI, TF, APC, PC

Caption: Controlling clot formation. Many natural inhibitors of coagulation target the amplification units that include tissue factor (initiator), factors VIIIa and Va (amplifying cofactors), and factor Xa (shared by intrinsic and extrinisic pathways). Tissue factor pathway inhibitor (TFPI) blocks the tissue factor pathway. The protein C pathway minimizes factors VIIIa and Va activities. This pathway on endothelial cells is responsible for making the activated protein C (APC) enzyme by the combined efforts of the endothelial protein C receptor (EPCR), thrombin, and thrombomodulin (TM). In concert with protein S (PS), activated protein C cleaves cofactors VIIIa and Va which slows clotting by orders of magnitude. APC also activates PAR-1, initiating signaling pathways that contribute to endothelial barrier protection. Antithrombin is the primary natural inhibitor of thrombin, but it also has broad specificity for several coagulation enzymes including factors IXa and Xa. Antithrombin activity is accelerated orders of magnitude by heparin and becomes a specific of factor Xa in the presence of low-molecular-weight heparin. Hirudin, originally derived from leech salivary glands and now available as a recombinant peptide, is a specific inhibitor of thrombin. The new chemical anticoagulants target factor Xa, at the junction of both arms of the coagulation cascade.
